Organisms with evidence: Saccharomyces cerevisiae, Homo sapiens
Source: MetaCyc
The source copy stores no step order; order and directions below are inferred from shared metabolites.

Reactions in order:
1. a 5'-triphospho-ribonucleotide-[mRNA] + H2O => a diphospho-5'-ribonucleotide-[mRNA] + phosphate + H+ (EC 3.6.1.74)
   enzyme: mRNA 5'-triphosphate phosphatase, gene not recorded
2. a diphospho-5'-ribonucleotide-[mRNA] + GTP + H+ => a 5'-(5'-triphosphoguanosine)-purine-[mRNA] + diphosphate (EC 2.7.7.50)
   enzyme: mRNA guanylyltransferase [Saccharomyces cerevisiae], encoded by CEG1 (YGL130W); activated by Mg2+
   enzyme: mRNA guanylyltransferase [Homo sapiens], encoded by RNGTT (O60942); located in nucleus
3. S-adenosyl-L-methionine + a 5'-(5'-triphosphoguanosine)-purine-[mRNA] => S-adenosyl-L-homocysteine + a 5'-(N7-methyl 5'-triphosphoguanosine)-(purine-ribonucleotide)-[mRNA] (EC 2.1.1.56)
   enzyme: mRNA (guanine-N7)-methyltransferase [Saccharomyces cerevisiae], encoded by ABD1 (YBR236C)
   enzyme: guanine-N7 methyltransferase [Homo sapiens], encoded by RNMT (O43148); located in nucleus
4. S-adenosyl-L-methionine + a 5'-(N7-methyl 5'-triphosphoguanosine)-(purine-ribonucleotide)-[mRNA] => a 5'-(N7-methyl 5'-triphosphoguanosine)-(2'-O-methyl-purine-ribonucleotide)-[mRNA] + S-adenosyl-L-homocysteine + H+ (EC 2.1.1.57)
   enzyme: cap1 methyltransferase [Homo sapiens], encoded by FTSJD2 (Q8N1G2); activated by Mg2+
5. S-adenosyl-L-methionine + a 5'-(N7-methyl 5'-triphosphoguanosine)-(2'-O-methyl-purine-ribonucleotide)-[mRNA] => S-adenosyl-L-homocysteine + a 5'-(N7-methyl 5'-triphosphoguanosine)-(2'-O-methyl-purine-ribonucleotide)-(2'-O-methyl-nucleotide)-[mRNA] + H+ (EC 2.1.1.296)
   enzyme: methyltransferase cap2, gene not recorded

Genes (5): CEG1, RNGTT, ABD1, RNMT, FTSJD2

Pathway name: mRNA capping II

Identifier: PWY-7379
Pathway class: Nucleic Acid Processing
Sub-pathways: mRNA capping I
Expected taxonomic range: Viruses; Metazoa
